Pathway figure: Gastrointestinal pathogen Campylobacter jejuni metabolizes sugars with potential help from commensal Bacteroides vulgatus
Paper: The gastrointestinal pathogen Campylobacter jejuni metabolizes sugars with potential help from commensal Bacteroides vulgatus. Jolene M. Garber, et al. Commun Biol. 2020;3:2. PMC6946681, Fig. 5

Caption: Model was developed based on homology to other characterized enzymes. The activity of FucX has been experimentally verified as has the production of l-fuconic acid. Inner molecules trace the products formed by l-fucose catabolism and outer molecules are from d-arabinose catabolism. The letters underneath each enzyme name denote the mutant growth phenotype (G = mutant has a growth enhancement on l-fucose and d-arabinose, N = no growth enhancement as determined either in the present or previous study).
